# 4-Carboxy-4'-sulfoazobenzene
KEGG compound C06673

[Properties]
  Formula: C13H10N2O5S
  Exact mass: 306.0310
  Mol weight: 306.30

[Reactions]
  4-Aminobenzenesulfonate + 4-Aminobenzoate <=> 4-Carboxy-4'-sulfoazobenzene + 4 H+ (R05277, EC 1.7.1.-)

[Pathways]
  Aminobenzoate degradation (map00627)
  Microbial metabolism in diverse environments (map01120)

[Cross-references]
  PubChem: 8898
  NIKKAJI: J960.410C
